Csnk2a2ip (MGI:MGI:2676295)
Organism: Mus musculus
Type: Gene Ontology causal activity model

Annotated activities:
- Csnk2a2ip has no recorded biological process [GO_REF:0000015]
- Csnk2a2ip has protein binding; input Csnk2a2 [PMID 19273531]
Other statements:
- Csnk2a2ip (located in nucleus (part of testis; part of spermatid)) [PMID 19273531]